SNRNP200 (Homo sapiens): relations recorded in Comparative Toxicogenomics Database
Gene-to-gene relations here were derived automatically, often by joining two papers through a shared chemical. They need not mean that one gene acts on the other.

SNRNP200 has its state changed by AKR1B1 [PMID 25451566, 25541468, 33939924]; FMR1 [PMID 27385396, 33939924]; OGA; SORD [PMID 32367058, 33939924].
SNRNP200 is affected by (-)-demecolcine [PMID 23649840]; 2,4,6-tribromophenol [PMID 31675489]; 2-methylcholine [PMID 21179406]; 4,4'-sulfonyldiphenol [PMID 34186270]; Cuprizon [PMID 34122009]; D-glucitol [PMID 33939924]; Delta(9)-tetrahydrocannabinol [PMID 29691375]; FR900359 [PMID 37730182]; Vincristine [PMID 23649840]; aflatoxin B1 [PMID 27153756, 30157460]; all-trans-retinoic acid [PMID 15498508]; benzatropine [PMID 34122009]; bisphenol A [PMID 31601247, 34186270]; bisphenol F [PMID 34186270]; caffeine [PMID 35688186]; cisplatin [PMID 27594783]; clozapine [PMID 34122009]; coumarin [PMID 35688186]; dicrotophos [PMID 28302478]; enzyme inhibitor [PMID 23301498]; ivermectin [PMID 32959892]; menadione [PMID 20044591]; ribonucleotide; tamibarotene [PMID 15498508]; troglitazone [PMID 19140230].
SNRNP200 is in a complex with CAPRIN1.